Dock5 (MGI:MGI:2652871)
GO-CAM causal activity model. Organism: Mus musculus.
Gene products: Dock5, Elmo1, Tns3

Activities:
1. protein binding, enabled by Dock5 [PMID 27505886]
   input: Tns3 [PMID 27505886]
   occurs in: osteoclast [PMID 27505886]
2. protein binding, enabled by Dock5 [PMID 27505886]
   input: Elmo1 [PMID 27505886]
   occurs in: osteoclast [PMID 27505886]
3. guanyl-nucleotide exchange factor activity, enabled by Dock5 [PMID 27505886]
   part of: Rac protein signal transduction [PMID 27505886]
4. activity of Dock5 [PMID 27505886]
   is causally upstream of or within podosome assembly [PMID 27505886]
5. activity of Dock5 [PMID 27505886]
   is causally upstream of or within bone remodeling [PMID 27505886]
Other statements:
- Dock5 (located in podosome) [PMID 27505886]